Target: EIF4E2+GIGYF2
Organism: Homo sapiens
Identifier: complex of O60573_Q6Y7W6

Regulation collected from pathway and interaction resources:
- ZFP36 (mRNA decay activator protein ZFP36) activates EIF4E2+GIGYF2 [SIGNOR; PMID 30917308]

Intercellular roles and location: intracellular